A KEGG ortholog group

Name of this ortholog: cytochrome c-type protein PioA
KEGG ortholog K28459
Symbol: pioA
